SLC17A8 mutation
KEGG variant 246213v1, Homo sapiens
Type: Loss of function
Gene: SLC17A8  solute carrier family 17 member 8

Variations:
  mutations; OmimVar: 607557

Networks:
  Neuroactive ligand signaling (nt06544)

Diseases:
  Deafness, autosomal dominant (H00604)

References:
  Ryu N et al. Screening of the SLC17A8 gene as a causative factor for autosomal dominant non-syndromic hearing loss in Koreans. BMC Med Genet 17:6 (2016) PMID:26797701
